MNXR146984: S-Adenosyl-L-methionine:tRNA guanine N2-methyltransferase

Reaction: S-adenosyl-L-homocysteine (MNXM1102167) + tRNA containing N2-methylguanine (MNXM6427) = S-adenosyl-L-methionine (MNXM1363767) + tRNA guanine (MNXM735038)
Not balanced or not checked.
Compounds:
- S-adenosyl-L-homocysteine (MNXM1102167; chebi:57856), C14H20N6O5S, charge 0, SMILES NC1=NC=NC2=C1N=CN2[C@@H]1O[C@H](CSCC[C@H]([NH3+])C(=O)[O-])[C@@H](O)[C@H]1O
- tRNA containing N2-methylguanine (MNXM6427; keggC:C04158), C21H32N5O20P3*2, charge 0, SMILES [*][C@@H]1O[C@H](COP(=O)(O)O[C@H]2[C@@H](O)[C@H](N3C=NC4=C3N=C(NC)NC4=O)O[C@@H]2COP(=O)(O)O[C@H]2[C@@H](O)[C@H]([*])O[C@@H]2COP(=O)(O)O)[C@@H](O)[C@H]1O
- S-adenosyl-L-methionine (MNXM1363767; chebi:59789), C15H23N6O5S, charge 1, SMILES C[S+](CC[C@H]([NH3+])C(=O)[O-])C[C@H]1O[C@@H](N2C=NC3=C2N=CN=C3N)[C@H](O)[C@@H]1O
- tRNA guanine (MNXM735038; seedM:cpd11985)

The same reaction in each source database:
- ModelSEED rxn11549 (S-Adenosyl-L-methionine:tRNA guanine N2-methyltransferase; R00598; R_S_Adenosyl_L_methionine_tRNA_guanine_N2_methyltransferase;_S_Adenosyl_L_methionine_tRNA_guanine_N2___methyltransferase; S-Adenosyl-L-methionine:tRNA (guanine-N2-)-methyltransferase): S-Adenosyl-L-methionine + tRNA guanine = S-Adenosyl-homocysteine + H+ + tRNA containing N2-methylguanine
- ModelSEED rxn31396 (R_S_Adenosyl_L_methionine_tRNA_guanine_N2_methyltransferase;_S_Adenosyl_L_methionine_tRNA__guanine_N2___methyltransferase; R_R00598_m; R_S_Adenosyl_L_methionine_tRNA_guanine_N2_methyltransferase;_S_Adenosyl_L_methionine_tRNA_guanine_N2___methyltransferase; S-Adenosyl-L-methionine:tRNA (guanine-N2-)-methyltransferase; S-Adenosyl-L-methionine:tRNA guanine N2-methyltransferase): S-Adenosyl-L-methionine + tRNA guanine = S-Adenosyl-homocysteine + H+ + tRNA containing N2-methylguanine
